Pathway figure: Co-Administration of Anticancer Candidate MK-2206 Enhances the Efficacy of BCG Vaccine Against Mycobacterium tuberculosis in Mice and Guinea Pigs
Paper: Co-Administration of Anticancer Candidate MK-2206 Enhances the Efficacy of BCG Vaccine Against Mycobacterium tuberculosis in Mice and Guinea Pigs. Rania Bouzeyen, et al. Front Immunol. 2021;12:645962. PMC8190480, F9
Text mining of the figure suggests these Mus musculus genes: Foxo3, Cd4, Tcm

Caption: Administration of the Akt kinase inhibitor MK-2206 post BCG vaccination confers higher protection against aerogenic infection. Immunization with BCG induces IL-10 production and also promotes macrophage survival by activating the PI3K/Akt signaling pathway. The activated Akt translocate into the nucleus and phosphorylates FOXO3. The phosphorylation of FOXO3 results in cytoplasmic accumulation and its subsequent degradation. This subsequently results in suppression of Th1 immune response and host antimicrobial pathways, which favors bacterial intracellular replication. In contrast, inhibition of BCG-mediated Akt activation by MK-2206 subsequently results in FOXO3 activation which triggers apoptosis and reduces IL-10 secretion. This eventually results in disruption of growth niche for intracellular replication of BCG, promotes recruitment of APCs and efferocytosis, an important source of antigen presentation. Finally, this leads to optimal induction of antigen specific T cells and the generation of higher memory T cell response that translates into better protection against challenge with Mtb in mice and guinea pigs.
